MNXR104508: Sulfoquinovosyltransferase (n-C16 1)

Reaction: UDP + Sulfoquinovosyldiacylglycerol (n-C16 1) = UDP-alpha-D-6-sulfoquinovose + 1,2-Diacyl-sn-glycerol (dihexadec-9-enoyl, n-C16:1) + H2O
Not balanced or not checked.
Compounds:
- UDP (MNXM1102128; chebi:58223), C9H11N2O12P2, charge -3, SMILES O=C1C=CN([C@@H]2O[C@H](COP(=O)([O-])OP(=O)([O-])[O-])[C@@H](O)[C@H]2O)C(=O)N1
- Sulfoquinovosyldiacylglycerol (n-C16 1) (MNXM147312; biggM:sqdg161)
- UDP-alpha-D-6-sulfoquinovose (MNXM3379; chebi:60009), C15H21N2O19P2S, charge -3, SMILES O=C1C=CN([C@@H]2O[C@H](COP(=O)([O-])OP(=O)([O-])O[C@H]3O[C@H](CS(=O)(=O)[O-])[C@@H](O)[C@H](O)[C@H]3O)[C@@H](O)[C@H]2O)C(=O)N1
- 1,2-Diacyl-sn-glycerol (dihexadec-9-enoyl, n-C16:1) (MNXM3774; biggM:12dgr161), C35H64O5, charge 0, SMILES CCCCCCC=CCCCCCCCC(=O)OCC(CO)OC(=O)CCCCCCCC=CCCCCCC
- H2O (WATER; mnx:WATER), H2O, charge 0, SMILES [H]O[H]

The same reaction in each source database:
- BiGG SQD2_161 (Sulfoquinovosyltransferase (n-C16 1)): H+ + UDP C9H11N2O12P2 + Sulfoquinovosyldiacylglycerol (n-C16 1) = 1,2-Diacyl-sn-glycerol (dihexadec-9-enoyl, n-C16:1) + H2O H2O + UDP-6-sulfoquinovose
